Organism: Homo sapiens

Regulation collected from pathway and interaction resources:
1. AR (Androgen receptor) regulates transcription of [this gene product] [HTRIdb; PMID 20610535]
2. FOXP3 (Forkhead box protein P3) regulates transcription of [this gene product] [HTRIdb; PMID 20554955]

Intercellular roles and location: extracellular, intracellular, receptor, secreted

Target: AOAH
Identifier: P28039
Protein name: Acyloxyacyl hydrolase